One subsystem of Rienksma2014 - Genome-scale constraint-based metabolic model of M.tuberculosis (BioModels MODEL1411110000), a genome-scale metabolic model of Mycobacterium tuberculosis: 163 reactions and 91 genes.

1. T00244
   H+ [cytoplasm] + Nitrate [extracellular] <-> H+ [extracellular] + Nitrate [cytoplasm]

2. T00014
   NH3 [extracellular] <-> NH3 [cytoplasm]
   Genes: Rv2920c

3. T00080
   H+ [extracellular] <-> H+ [cytoplasm]
   Genes: Rv2287 or Rv3236c

4. T06425
   Icosanoic acid [extracellular] <-> Icosanoic acid [cytoplasm]

5. T00212
   H+ [cytoplasm] + Adenosine [extracellular] <-> H+ [extracellular] + Adenosine [cytoplasm]

6. T00469
   H+ [cytoplasm] + Ethanol [extracellular] <-> H+ [extracellular] + Ethanol [cytoplasm]

7. T00186
   H+ [cytoplasm] + (S)-Lactate [extracellular] <-> H+ [extracellular] + (S)-Lactate [cytoplasm]
   Genes: Rv0191

8. T00011
   CO2 [extracellular] <-> CO2 [cytoplasm]

9. T00422
   Triacylglycerol [extracellular] <-> Triacylglycerol [cytoplasm]

10. THEXC
   hexacosanoate [extracellular] <-> hexacosanoate [cytoplasm]

11. T00082
   H+ [cytoplasm] + L-Tyrosine [extracellular] <-> L-Tyrosine [cytoplasm] + H+ [extracellular]

12. T00194
   ATP [cytoplasm] + H2O [cytoplasm] + Cobamide coenzyme [extracellular] -> ADP [cytoplasm] + Orthophosphate [cytoplasm] + Cobamide coenzyme [cytoplasm]
   Genes: Rv1819c

13. T00984
   H+ [extracellular] + alpha-D-Galactose [extracellular] <-> H+ [cytoplasm] + alpha-D-Galactose [cytoplasm]
   Genes: Rv3331

14. T17467
   4-Hydroxybenzyl alcohol [extracellular] <-> 4-Hydroxybenzyl alcohol [cytoplasm]

15. T00262
   Hypoxanthine [extracellular] <-> Hypoxanthine [cytoplasm]

16. T00033
   H+ [cytoplasm] + Acetate [extracellular] <-> H+ [extracellular] + Acetate [cytoplasm]

17. T00118
   D-Glyceraldehyde 3-phosphate [extracellular] <-> D-Glyceraldehyde 3-phosphate [cytoplasm]

18. T00026
   H+ [cytoplasm] + 2-Oxoglutarate [extracellular] <-> 2-Oxoglutarate [cytoplasm] + H+ [extracellular]

19. T00256
   H+ [cytoplasm] + (R)-Lactate [extracellular] <-> H+ [extracellular] + (R)-Lactate [cytoplasm]

20. T00108
   Anthranilate [extracellular] <-> Anthranilate [cytoplasm]

21. T00314
   Pyridoxine [extracellular] <-> Pyridoxine [cytoplasm]

22. T00712
   (9Z)-Octadecenoic acid [extracellular] <-> (9Z)-Octadecenoic acid [cytoplasm]

23. T00385
   Xanthine [extracellular] <-> Xanthine [cytoplasm]

24. T00327
   L-Citrulline [extracellular] <-> L-Citrulline [cytoplasm]

25. T00185
   ATP [cytoplasm] + H2O [cytoplasm] + Cellobiose [extracellular] -> ADP [cytoplasm] + Orthophosphate [cytoplasm] + Cellobiose [cytoplasm]
   Genes: (Rv2316 and Rv2317 and Rv2318) or (Rv1235 and Rv1236 and Rv1237 and Rv1238) or (Rv2038c and Rv2039c and Rv2040c and Rv2041c)

26. T00095b
   D-Fructose [extracellular] + Phosphoenolpyruvate [cytoplasm] -> Pyruvate [cytoplasm] + D-Fructose 1-phosphate [cytoplasm]

27. T00022
   H+ [cytoplasm] + Pyruvate [extracellular] <-> Pyruvate [cytoplasm] + H+ [extracellular]

28. T00255
   Riboflavin [extracellular] <-> Riboflavin [cytoplasm]

29. T00009b
   ATP [cytoplasm] + H2O [cytoplasm] -> ADP [cytoplasm] + Orthophosphate [extracellular]
   Genes: (Rv0934 and Rv0936 and Rv0935 and Rv0933) or (Rv0932c and Rv0930 and Rv0929 and Rv0933) or (Rv0928 and Rv0930 and Rv0928 and Rv0933) or Rv0545c or Rv2281

30. T00009a
   ATP [cytoplasm] + H2O [cytoplasm] + Orthophosphate [extracellular] -> ADP [cytoplasm] + 2 Orthophosphate [cytoplasm]
   Genes: (Rv0934 and Rv0936 and Rv0935 and Rv0933) or (Rv0932c and Rv0930 and Rv0929 and Rv0933) or (Rv0928 and Rv0930 and Rv0928 and Rv0933) or Rv0545c or Rv2281

31. T00387
   H+ [cytoplasm] + Guanosine [extracellular] <-> H+ [extracellular] + Guanosine [cytoplasm]

32. VIUB
   ATP [cytoplasm] + H2O [cytoplasm] + 0.001 Mycobactin with malonyl group [cytoplasm] + 0.0005 Mycobactin with octadecenoyl group [cytoplasm] + 0.0005 Mycobactin with octadecanoyl group [cytoplasm] + Fe3+ [extracellular] -> ADP [cytoplasm] + Orthophosphate [cytoplasm] + Fe3+ [cytoplasm]
   Genes: Rv2895c and Rv1348 and Rv1349

33. T00001
   H2O [extracellular] <-> H2O [cytoplasm]

34. T00159
   Phosphoenolpyruvate [cytoplasm] + D-Mannose [extracellular] -> Pyruvate [cytoplasm] + D-Mannose 6-phosphate [cytoplasm]

35. THEPD
   heptadecanoate [extracellular] <-> heptadecanoate [cytoplasm]

36. T00147
   H+ [cytoplasm] + Adenine [extracellular] <-> H+ [extracellular] + Adenine [cytoplasm]

37. T00559
   H+ [cytoplasm] + Deoxyadenosine [extracellular] <-> H+ [extracellular] + Deoxyadenosine [cytoplasm]

38. T00504
   Folate [extracellular] <-> Folate [cytoplasm]

39. T01083
   Phosphoenolpyruvate [cytoplasm] + alpha,alpha-Trehalose [extracellular] -> Pyruvate [cytoplasm] + alpha,alpha-Trehalose 6-phosphate [cytoplasm]

40. T00956
   L-alpha-Aminoadipic acid [extracellular] <-> L-alpha-Aminoadipic acid [cytoplasm]

41. T00160
   Glycolate [extracellular] <-> Glycolate [cytoplasm]

42. T00095a
   D-Fructose [extracellular] + Phosphoenolpyruvate [cytoplasm] -> Pyruvate [cytoplasm] + D-Fructose 6-phosphate [cytoplasm]

43. T00067
   2 H+ [cytoplasm] + Calcium cation [extracellular] <-> Calcium cation [cytoplasm] + 2 H+ [extracellular]
   Genes: Rv1607

44. T00294
   H+ [cytoplasm] + Inosine [extracellular] <-> H+ [extracellular] + Inosine [cytoplasm]

45. T00157
   Phosphatidylcholine [extracellular] <-> Phosphatidylcholine [cytoplasm]

46. T00864
   Pantothenate [extracellular] <-> Pantothenate [cytoplasm]

47. T00037
   H+ [cytoplasm] + Glycine [extracellular] <-> H+ [extracellular] + Glycine [cytoplasm]
   Genes: Rv1704c

48. T00065
   H+ [cytoplasm] + L-Serine [extracellular] <-> H+ [extracellular] + L-Serine [cytoplasm]
   Genes: Rv1704c

49. T00133
   H+ [cytoplasm] + D-Alanine [extracellular] <-> H+ [extracellular] + D-Alanine [cytoplasm]
   Genes: Rv1704c

50. T00187
   ATP [cytoplasm] + H2O [cytoplasm] + Cholesterol [extracellular] -> ADP [cytoplasm] + Orthophosphate [cytoplasm] + Cholesterol [cytoplasm]
   Genes: Rv3499c and Rv3498c and Rv3497c and Rv3496c and Rv3495c and Rv3494c and Rv3500c and Rv3501c

51. T00079
   H+ [cytoplasm] + L-Phenylalanine [extracellular] <-> H+ [extracellular] + L-Phenylalanine [cytoplasm]

52. T00249
   Hexadecanoic acid [extracellular] <-> Hexadecanoic acid [cytoplasm]

53. T00007
   Oxygen [extracellular] <-> Oxygen [cytoplasm]

54. T01585
   Hexanoic acid [extracellular] <-> Hexanoic acid [cytoplasm]

55. T08362
   (9Z)-Hexadecenoic acid [extracellular] <-> (9Z)-Hexadecenoic acid [cytoplasm]

56. T16537
   Pentadecanoic acid [extracellular] <-> Pentadecanoic acid [cytoplasm]

57. T01571
   Decanoic acid [extracellular] <-> Decanoic acid [cytoplasm]

58. T00084
   Acetaldehyde [extracellular] <-> Acetaldehyde [cytoplasm]

59. T00116
   Glycerol [extracellular] <-> Glycerol [cytoplasm]

60. T00088
   H+ [cytoplasm] + Nitrite [extracellular] <-> H+ [extracellular] + Nitrite [cytoplasm]
   Genes: (Rv1737c and Rv2329c and Rv0261c) or Rv0267

61. T05512
   H+ [cytoplasm] + Deoxyinosine [extracellular] <-> H+ [extracellular] + Deoxyinosine [cytoplasm]

62. T00163
   Propanoate [extracellular] <-> Propanoate [cytoplasm]

63. T14818
   Fe2+ [extracellular] <-> Fe2+ [cytoplasm]

64. T00086
   Urea [extracellular] <-> Urea [cytoplasm]

65. T00089
   ATP [cytoplasm] + H2O [cytoplasm] + Sucrose [extracellular] -> ADP [cytoplasm] + Orthophosphate [cytoplasm] + Sucrose [cytoplasm]
   Genes: (Rv2316 and Rv2317 and Rv2318) or (Rv1235 and Rv1236 and Rv1237 and Rv1238) or (Rv2038c and Rv2039c and Rv2040c and Rv2041c)

66. T00533
   Nitric oxide [extracellular] <-> Nitric oxide [cytoplasm]

67. T00106
   H+ [cytoplasm] + Uracil [extracellular] <-> H+ [extracellular] + Uracil [cytoplasm]

68. THIA
   3-[(3aS,4S,5R,7aS)-5-hydroxy-7a-methyl-1-oxo-octahydro-1H-indene-4-carboxylate [extracellular] <-> 3-[(3aS,4S,5R,7aS)-5-hydroxy-7a-methyl-1-oxo-octahydro-1H-indene-4-carboxylate [cytoplasm]

69. T00078
   H+ [cytoplasm] + L-Tryptophan [extracellular] <-> H+ [extracellular] + L-Tryptophan [cytoplasm]

70. T00242
   Guanine [extracellular] <-> Guanine [cytoplasm]

71. T00253
   Nicotinate [extracellular] <-> Nicotinate [cytoplasm]

72. T00237
   CO [extracellular] <-> CO [cytoplasm]

73. T06424
   Tetradecanoic acid [extracellular] <-> Tetradecanoic acid [cytoplasm]

74. T00120
   Biotin [extracellular] <-> Biotin [cytoplasm]

75. T08320
   Tetracosanoic acid [extracellular] <-> Tetracosanoic acid [cytoplasm]

76. T00568
   4-Aminobenzoate [extracellular] <-> 4-Aminobenzoate [cytoplasm]

77. T16535
   Nonadecanoic acid [extracellular] <-> Nonadecanoic acid [cytoplasm]

78. T02679
   Dodecanoic acid [extracellular] <-> Dodecanoic acid [cytoplasm]

79. T01330b, EC 3.6.3.-
   ATP [cytoplasm] + H2O [cytoplasm] + Sodium [cytoplasm] -> ADP [cytoplasm] + Orthophosphate [cytoplasm] + Sodium [extracellular]
   Genes: Rv0908 or Rv1997 or Rv1992c or Rv0969 or Rv1999c or Rv3253c

80. T01330a, EC 3.6.3.-
   ATP [cytoplasm] + H2O [cytoplasm] + Sodium [extracellular] -> ADP [cytoplasm] + Orthophosphate [cytoplasm] + Sodium [cytoplasm]
   Genes: Rv0908 or Rv1997 or Rv1992c or Rv0969 or Rv1999c or Rv3253c

81. T00058
   Formate [extracellular] <-> Formate [cytoplasm]

82. T00122c
   Succinate [cytoplasm] + Fumarate [extracellular] <-> Fumarate [cytoplasm] + Succinate [extracellular]

83. T00122b
   ATP [cytoplasm] + H2O [cytoplasm] + Fumarate [cytoplasm] -> ADP [cytoplasm] + Orthophosphate [cytoplasm] + Fumarate [extracellular]
   Genes: Rv2443

84. T00122a
   ATP [cytoplasm] + H2O [cytoplasm] + Fumarate [extracellular] -> ADP [cytoplasm] + Orthophosphate [cytoplasm] + Fumarate [cytoplasm]
   Genes: Rv2443

85. T00158c
   Succinate [cytoplasm] + Citrate [extracellular] <-> Succinate [extracellular] + Citrate [cytoplasm]

86. T00158b
   ATP [cytoplasm] + H2O [cytoplasm] + Citrate [cytoplasm] -> ADP [cytoplasm] + Orthophosphate [cytoplasm] + Citrate [extracellular]

87. T00158a
   ATP [cytoplasm] + H2O [cytoplasm] + Citrate [extracellular] -> ADP [cytoplasm] + Orthophosphate [cytoplasm] + Citrate [cytoplasm]

88. T00042a
   ATP [cytoplasm] + H2O [cytoplasm] + Succinate [extracellular] -> ADP [cytoplasm] + Orthophosphate [cytoplasm] + Succinate [cytoplasm]
   Genes: Rv2443

89. T00042b
   ATP [cytoplasm] + H2O [cytoplasm] + Succinate [cytoplasm] -> ADP [cytoplasm] + Orthophosphate [cytoplasm] + Succinate [extracellular]
   Genes: Rv2443

90. T00059b
   ATP [cytoplasm] + H2O [cytoplasm] + Sulfate [cytoplasm] -> ADP [cytoplasm] + Orthophosphate [cytoplasm] + Sulfate [extracellular]
   Genes: Rv2397c and Rv2398c and Rv2399c and Rv2400c and Rv1739c

91. T00059a
   ATP [cytoplasm] + H2O [cytoplasm] + Sulfate [extracellular] -> ADP [cytoplasm] + Orthophosphate [cytoplasm] + Sulfate [cytoplasm]
   Genes: Rv2397c and Rv2398c and Rv2399c and Rv2400c and Rv1739c

92. T00123a
   ATP [cytoplasm] + H2O [cytoplasm] + L-Leucine [extracellular] -> ADP [cytoplasm] + Orthophosphate [cytoplasm] + L-Leucine [cytoplasm]

93. T00123b
   ATP [cytoplasm] + H2O [cytoplasm] + L-Leucine [cytoplasm] -> ADP [cytoplasm] + Orthophosphate [cytoplasm] + L-Leucine [extracellular]

94. T00217b
   ATP [cytoplasm] + H2O [cytoplasm] + D-Glutamate [cytoplasm] -> ADP [cytoplasm] + Orthophosphate [cytoplasm] + D-Glutamate [extracellular]

95. T00217a
   ATP [cytoplasm] + H2O [cytoplasm] + D-Glutamate [extracellular] -> ADP [cytoplasm] + Orthophosphate [cytoplasm] + D-Glutamate [cytoplasm]

96. T00334b
   ATP [cytoplasm] + H2O [cytoplasm] + 4-Aminobytanoate [cytoplasm] -> ADP [cytoplasm] + Orthophosphate [cytoplasm] + 4-Aminobytanoate [extracellular]
   Genes: Rv0522

97. T00334a
   ATP [cytoplasm] + H2O [cytoplasm] + 4-Aminobytanoate [extracellular] -> ADP [cytoplasm] + Orthophosphate [cytoplasm] + 4-Aminobytanoate [cytoplasm]
   Genes: Rv0522

98. T00064b
   ATP [cytoplasm] + H2O [cytoplasm] + L-Glutamine [cytoplasm] -> ADP [cytoplasm] + Orthophosphate [cytoplasm] + L-Glutamine [extracellular]
   Genes: Rv0411c and Rv0072 and Rv0073 and Rv2563 and Rv2564

99. T00064a
   ATP [cytoplasm] + H2O [cytoplasm] + L-Glutamine [extracellular] -> ADP [cytoplasm] + Orthophosphate [cytoplasm] + L-Glutamine [cytoplasm]
   Genes: Rv0411c and Rv0072 and Rv0073 and Rv2563 and Rv2564

100. T00149a
   ATP [cytoplasm] + H2O [cytoplasm] + (S)-Malate [extracellular] -> ADP [cytoplasm] + Orthophosphate [cytoplasm] + (S)-Malate [cytoplasm]
   Genes: Rv2443

101. T00149b
   ATP [cytoplasm] + H2O [cytoplasm] + (S)-Malate [cytoplasm] -> ADP [cytoplasm] + Orthophosphate [cytoplasm] + (S)-Malate [extracellular]
   Genes: Rv2443

102. T00666b
   ATP [cytoplasm] + H2O [cytoplasm] + LL-2,6-Diaminoheptanedioate [cytoplasm] -> ADP [cytoplasm] + Orthophosphate [cytoplasm] + LL-2,6-Diaminoheptanedioate [extracellular]

103. T00666a
   ATP [cytoplasm] + H2O [cytoplasm] + LL-2,6-Diaminoheptanedioate [extracellular] -> ADP [cytoplasm] + Orthophosphate [cytoplasm] + LL-2,6-Diaminoheptanedioate [cytoplasm]

104. T00031b
   ATP [cytoplasm] + H2O [cytoplasm] + D-Glucose [cytoplasm] -> ADP [cytoplasm] + Orthophosphate [cytoplasm] + D-Glucose [extracellular]
   Genes: (Rv2316 and Rv2317 and Rv2318) or (Rv1235 and Rv1236 and Rv1237 and Rv1238) or (Rv2038c and Rv2039c and Rv2040c and Rv2041c)

105. T00031a
   ATP [cytoplasm] + H2O [cytoplasm] + D-Glucose [extracellular] -> ADP [cytoplasm] + Orthophosphate [cytoplasm] + D-Glucose [cytoplasm]
   Genes: (Rv2316 and Rv2317 and Rv2318) or (Rv1235 and Rv1236 and Rv1237 and Rv1238) or (Rv2038c and Rv2039c and Rv2040c and Rv2041c)

106. T00183b
   ATP [cytoplasm] + H2O [cytoplasm] + L-Valine [cytoplasm] -> ADP [cytoplasm] + Orthophosphate [cytoplasm] + L-Valine [extracellular]

107. T00183a
   ATP [cytoplasm] + H2O [cytoplasm] + L-Valine [extracellular] -> ADP [cytoplasm] + Orthophosphate [cytoplasm] + L-Valine [cytoplasm]

108. T00034
   2 H+ [cytoplasm] + Manganese cation [extracellular] <-> 2 H+ [extracellular] + Manganese cation [cytoplasm]
   Genes: Rv0924c

109. T0034b
   ATP [cytoplasm] + H2O [cytoplasm] + Manganese cation [cytoplasm] -> ADP [cytoplasm] + Orthophosphate [cytoplasm] + Manganese cation [extracellular]
   Genes: Rv2059 and Rv2060 and Rv2061c

110. T0034a
   ATP [cytoplasm] + H2O [cytoplasm] + Manganese cation [extracellular] -> ADP [cytoplasm] + Orthophosphate [cytoplasm] + Manganese cation [cytoplasm]
   Genes: Rv2059 and Rv2060 and Rv2061c

111. T00238b
   ATP [cytoplasm] + H2O [cytoplasm] + Potassium [cytoplasm] -> ADP [cytoplasm] + Orthophosphate [cytoplasm] + Potassium [extracellular]
   Genes: Rv2691 and Rv2692

112. T00238a
   ATP [cytoplasm] + H2O [cytoplasm] + Potassium [extracellular] -> ADP [cytoplasm] + Orthophosphate [cytoplasm] + Potassium [cytoplasm]
   Genes: Rv2691 and Rv2692

113. T01672
   H+ [cytoplasm] + L-Lysine [extracellular] + Cadaverine [cytoplasm] <-> H+ [extracellular] + L-Lysine [cytoplasm] + Cadaverine [extracellular]

114. T00047b
   ATP [cytoplasm] + H2O [cytoplasm] + L-Lysine [cytoplasm] -> ADP [cytoplasm] + Orthophosphate [cytoplasm] + L-Lysine [extracellular]
   Genes: Rv2320c

115. T00047a
   ATP [cytoplasm] + H2O [cytoplasm] + L-Lysine [extracellular] -> ADP [cytoplasm] + Orthophosphate [cytoplasm] + L-Lysine [cytoplasm]
   Genes: Rv2320c

116. T00291a, EC 3.6.3.-
   ATP [cytoplasm] + H2O [cytoplasm] + Nickel [extracellular] -> ADP [cytoplasm] + Orthophosphate [cytoplasm] + Nickel [cytoplasm]
   Genes: Rv2856

117. T00291b, EC 3.6.3.-
   ATP [cytoplasm] + H2O [cytoplasm] + Nickel [cytoplasm] -> ADP [cytoplasm] + Orthophosphate [cytoplasm] + Nickel [extracellular]
   Genes: Rv2856

118. T00097a
   ATP [cytoplasm] + H2O [cytoplasm] + L-Cysteine [extracellular] -> ADP [cytoplasm] + Orthophosphate [cytoplasm] + L-Cysteine [cytoplasm]

119. T00097b
   ATP [cytoplasm] + H2O [cytoplasm] + L-Cysteine [cytoplasm] -> ADP [cytoplasm] + Orthophosphate [cytoplasm] + L-Cysteine [extracellular]

120. T00121a
   ATP [cytoplasm] + H2O [cytoplasm] + Ribose [extracellular] -> ADP [cytoplasm] + Orthophosphate [cytoplasm] + Ribose [cytoplasm]
   Genes: (Rv2316 and Rv2317 and Rv2318) or (Rv1235 and Rv1236 and Rv1237 and Rv1238) or (Rv2038c and Rv2039c and Rv2040c and Rv2041c)

121. T00121b
   ATP [cytoplasm] + H2O [cytoplasm] + Ribose [cytoplasm] -> ADP [cytoplasm] + Orthophosphate [cytoplasm] + Ribose [extracellular]
   Genes: (Rv2316 and Rv2317 and Rv2318) or (Rv1235 and Rv1236 and Rv1237 and Rv1238) or (Rv2038c and Rv2039c and Rv2040c and Rv2041c)

122. T00175a
   ATP [cytoplasm] + H2O [cytoplasm] + Cobalt ion [extracellular] -> ADP [cytoplasm] + Orthophosphate [cytoplasm] + Cobalt ion [cytoplasm]

123. T00175b
   ATP [cytoplasm] + H2O [cytoplasm] + Cobalt ion [cytoplasm] -> ADP [cytoplasm] + Orthophosphate [cytoplasm] + Cobalt ion [extracellular]

124. T00291b, EC 3.6.3.-
   ATP [cytoplasm] + H2O [cytoplasm] + Cadmium [cytoplasm] -> ADP [cytoplasm] + Orthophosphate [cytoplasm] + Cadmium [extracellular]
   Genes: Rv1469

125. T00291a, EC 3.6.3.-
   ATP [cytoplasm] + H2O [cytoplasm] + Cadmium [extracellular] -> ADP [cytoplasm] + Orthophosphate [cytoplasm] + Cadmium [cytoplasm]
   Genes: Rv1469

126. T00698a, EC 3.6.3.-
   ATP [cytoplasm] + H2O [cytoplasm] + Chloride [extracellular] -> ADP [cytoplasm] + Orthophosphate [cytoplasm] + Chloride [cytoplasm]

127. T00698b, EC 3.6.3.-
   ATP [cytoplasm] + H2O [cytoplasm] + Chloride [cytoplasm] -> ADP [cytoplasm] + Orthophosphate [cytoplasm] + Chloride [extracellular]

128. T00305b, EC 3.6.3.1
   ATP [cytoplasm] + H2O [cytoplasm] + Magnesium cation [cytoplasm] -> ADP [cytoplasm] + Orthophosphate [cytoplasm] + Magnesium cation [extracellular]
   Genes: Rv0362 or Rv0107c or Rv1239c or Rv1811

129. T00305a, EC 3.6.3.1
   ATP [cytoplasm] + H2O [cytoplasm] + Magnesium cation [extracellular] -> ADP [cytoplasm] + Orthophosphate [cytoplasm] + Magnesium cation [cytoplasm]
   Genes: Rv0362 or Rv0107c or Rv1239c or Rv1811

130. T00148b
   ATP [cytoplasm] + H2O [cytoplasm] + L-Proline [cytoplasm] -> ADP [cytoplasm] + Orthophosphate [cytoplasm] + L-Proline [extracellular]
   Genes: Rv3756c and Rv3757c and Rv3758c and Rv3759c

131. T00148a
   ATP [cytoplasm] + H2O [cytoplasm] + L-Proline [extracellular] -> ADP [cytoplasm] + Orthophosphate [cytoplasm] + L-Proline [cytoplasm]
   Genes: Rv3756c and Rv3757c and Rv3758c and Rv3759c

132. T06232b
   ATP [cytoplasm] + H2O [cytoplasm] + Molybdate [cytoplasm] -> ADP [cytoplasm] + Orthophosphate [cytoplasm] + Molybdate [extracellular]
   Genes: Rv1857 and Rv1858 and Rv1859

133. T06232a
   ATP [cytoplasm] + H2O [cytoplasm] + Molybdate [extracellular] -> ADP [cytoplasm] + Orthophosphate [cytoplasm] + Molybdate [cytoplasm]
   Genes: Rv1857 and Rv1858 and Rv1859

134. T00407a
   ATP [cytoplasm] + H2O [cytoplasm] + L-Isoleucine [extracellular] -> ADP [cytoplasm] + Orthophosphate [cytoplasm] + L-Isoleucine [cytoplasm]

135. T00407b
   ATP [cytoplasm] + H2O [cytoplasm] + L-Isoleucine [cytoplasm] -> ADP [cytoplasm] + Orthophosphate [cytoplasm] + L-Isoleucine [extracellular]

136. T00188b
   ATP [cytoplasm] + H2O [cytoplasm] + L-Threonine [cytoplasm] -> ADP [cytoplasm] + Orthophosphate [cytoplasm] + L-Threonine [extracellular]

137. T00188a
   ATP [cytoplasm] + H2O [cytoplasm] + L-Threonine [extracellular] -> ADP [cytoplasm] + Orthophosphate [cytoplasm] + L-Threonine [cytoplasm]

138. T00038a, EC 3.6.3.-
   ATP [cytoplasm] + H2O [cytoplasm] + Zinc cation [extracellular] -> ADP [cytoplasm] + Orthophosphate [cytoplasm] + Zinc cation [cytoplasm]
   Genes: Rv0107c

139. T00038b, EC 3.6.3.-
   ATP [cytoplasm] + H2O [cytoplasm] + Zinc cation [cytoplasm] -> ADP [cytoplasm] + Orthophosphate [cytoplasm] + Zinc cation [extracellular]
   Genes: Rv0107c

140. T00041a
   ATP [cytoplasm] + H2O [cytoplasm] + L-Alanine [extracellular] -> ADP [cytoplasm] + Orthophosphate [cytoplasm] + L-Alanine [cytoplasm]
   Genes: Rv1704c

141. T00041b
   ATP [cytoplasm] + H2O [cytoplasm] + L-Alanine [cytoplasm] -> ADP [cytoplasm] + Orthophosphate [cytoplasm] + L-Alanine [extracellular]
   Genes: Rv1704c

142. T00025b
   ATP [cytoplasm] + H2O [cytoplasm] + L-Glutamate [cytoplasm] -> ADP [cytoplasm] + Orthophosphate [cytoplasm] + L-Glutamate [extracellular]

143. T00025a
   ATP [cytoplasm] + H2O [cytoplasm] + L-Glutamate [extracellular] -> ADP [cytoplasm] + Orthophosphate [cytoplasm] + L-Glutamate [cytoplasm]

144. T00208b
   ATP [cytoplasm] + H2O [cytoplasm] + Maltose [cytoplasm] -> ADP [cytoplasm] + Orthophosphate [cytoplasm] + Maltose [extracellular]
   Genes: (Rv2316 and Rv2317 and Rv2318) or (Rv1235 and Rv1236 and Rv1237 and Rv1238) or (Rv2038c and Rv2039c and Rv2040c and Rv2041c)

145. T00208a
   ATP [cytoplasm] + H2O [cytoplasm] + Maltose [extracellular] -> ADP [cytoplasm] + Orthophosphate [cytoplasm] + Maltose [cytoplasm]
   Genes: (Rv2316 and Rv2317 and Rv2318) or (Rv1235 and Rv1236 and Rv1237 and Rv1238) or (Rv2038c and Rv2039c and Rv2040c and Rv2041c)

146. T00114a
   ATP [cytoplasm] + H2O [cytoplasm] + Choline [extracellular] -> ADP [cytoplasm] + Orthophosphate [cytoplasm] + Choline [cytoplasm]
   Genes: Rv3756c and Rv3757c and Rv3758c and Rv3759c

147. T00114b
   ATP [cytoplasm] + H2O [cytoplasm] + Choline [cytoplasm] -> ADP [cytoplasm] + Orthophosphate [cytoplasm] + Choline [extracellular]
   Genes: Rv3756c and Rv3757c and Rv3758c and Rv3759c

148. T00073b
   ATP [cytoplasm] + H2O [cytoplasm] + L-Methionine [cytoplasm] -> ADP [cytoplasm] + Orthophosphate [cytoplasm] + L-Methionine [extracellular]

149. T00073a
   ATP [cytoplasm] + H2O [cytoplasm] + L-Methionine [extracellular] -> ADP [cytoplasm] + Orthophosphate [cytoplasm] + L-Methionine [cytoplasm]

150. T00077a
   ATP [cytoplasm] + H2O [cytoplasm] + L-Ornithine [extracellular] -> ADP [cytoplasm] + Orthophosphate [cytoplasm] + L-Ornithine [cytoplasm]
   Genes: Rv2320c

151. T00077b
   ATP [cytoplasm] + H2O [cytoplasm] + L-Ornithine [cytoplasm] -> ADP [cytoplasm] + Orthophosphate [cytoplasm] + L-Ornithine [extracellular]
   Genes: Rv2320c

152. T00049a
   ATP [cytoplasm] + H2O [cytoplasm] + L-Aspartate [extracellular] -> ADP [cytoplasm] + Orthophosphate [cytoplasm] + L-Aspartate [cytoplasm]
   Genes: Rv0346c or Rv2127

153. T00049b
   ATP [cytoplasm] + H2O [cytoplasm] + L-Aspartate [cytoplasm] -> ADP [cytoplasm] + Orthophosphate [cytoplasm] + L-Aspartate [extracellular]
   Genes: Rv0346c or Rv2127

154. T00135a
   ATP [cytoplasm] + H2O [cytoplasm] + L-Histidine [extracellular] -> ADP [cytoplasm] + Orthophosphate [cytoplasm] + L-Histidine [cytoplasm]

155. T00135b
   ATP [cytoplasm] + H2O [cytoplasm] + L-Histidine [cytoplasm] -> ADP [cytoplasm] + Orthophosphate [cytoplasm] + L-Histidine [extracellular]

156. T00093a
   ATP [cytoplasm] + H2O [cytoplasm] + sn-Glycerol 3-phosphate [extracellular] -> ADP [cytoplasm] + Orthophosphate [cytoplasm] + sn-Glycerol 3-phosphate [cytoplasm]
   Genes: Rv2832c and Rv2833c and Rv2834c and Rv2835c

157. T00093b
   ATP [cytoplasm] + H2O [cytoplasm] + sn-Glycerol 3-phosphate [cytoplasm] -> ADP [cytoplasm] + Orthophosphate [cytoplasm] + sn-Glycerol 3-phosphate [extracellular]
   Genes: Rv2832c and Rv2833c and Rv2834c and Rv2835c

158. T00152b
   ATP [cytoplasm] + H2O [cytoplasm] + L-Asparagine [cytoplasm] -> ADP [cytoplasm] + Orthophosphate [cytoplasm] + L-Asparagine [extracellular]
   Genes: Rv0346c

159. T00152a
   ATP [cytoplasm] + H2O [cytoplasm] + L-Asparagine [extracellular] -> ADP [cytoplasm] + Orthophosphate [cytoplasm] + L-Asparagine [cytoplasm]
   Genes: Rv0346c

160. T00062b
   ATP [cytoplasm] + H2O [cytoplasm] + L-Arginine [cytoplasm] -> ADP [cytoplasm] + Orthophosphate [cytoplasm] + L-Arginine [extracellular]
   Genes: Rv0522 or Rv2320c or Rv3253c or Rv1999c or Rv1979c

161. T00062a
   ATP [cytoplasm] + H2O [cytoplasm] + L-Arginine [extracellular] -> ADP [cytoplasm] + Orthophosphate [cytoplasm] + L-Arginine [cytoplasm]
   Genes: Rv0522 or Rv2320c or Rv3253c or Rv1999c or Rv1979c

162. T00070a, EC 3.6.3.-
   ATP [cytoplasm] + H2O [cytoplasm] + Copper cation [extracellular] -> ADP [cytoplasm] + Orthophosphate [cytoplasm] + Copper cation [cytoplasm]
   Genes: Rv0092 or Rv0103c

163. T00070b, EC 3.6.3.-
   ATP [cytoplasm] + H2O [cytoplasm] + Copper cation [cytoplasm] -> ADP [cytoplasm] + Orthophosphate [cytoplasm] + Copper cation [extracellular]
   Genes: Rv0092 or Rv0103c

Subsystem: Transport